Reaction: acetyl-CoA + tobramycin = 5 H(+) + N3'-Acetyltobramycin + CoA
Mass and charge balanced.
Compounds:
- acetyl-CoA (MNXM1104266; chebi:57288), C23H34N7O17P3S, charge -4, SMILES CC(=O)SCCNC(=O)CCNC(=O)[C@H](O)C(C)(C)COP(=O)([O-])OP(=O)([O-])OC[C@H]1O[C@@H](N2C=NC3=C2N=CN=C3N)[C@H](O)[C@@H]1OP(=O)([O-])[O-]
- tobramycin (MNXM95926; chebi:73678), C18H42N5O9, charge 5, SMILES [NH3+]C[C@H]1O[C@H](O[C@H]2[C@H](O)[C@@H](O[C@H]3O[C@H](CO)[C@@H](O)[C@H]([NH3+])[C@H]3O)[C@H]([NH3+])C[C@@H]2[NH3+])[C@H]([NH3+])C[C@@H]1O
- H(+) (MNXM1; mnx:PROTON), H, charge 1, SMILES [H+]
- N3'-Acetyltobramycin (MNXM64055; keggC:C03010), C20H39N5O10, charge 0, SMILES CC(=O)NC1C(O)C(CO)OC(OC2C(N)CC(N)C(OC3OC(CN)C(O)CC3N)C2O)C1O
- CoA (MNXM727276; chebi:57287), C21H32N7O16P3S, charge -4, SMILES CC(C)(COP(=O)([O-])OP(=O)([O-])OC[C@H]1O[C@@H](N2C=NC3=C2N=CN=C3N)[C@H](O)[C@@H]1OP(=O)([O-])[O-])[C@@H](O)C(=O)NCCC(=O)NCCS

The same reaction in each source database:
- SABIO-RK: Acetyl-CoA + Tobramycin = Coenzyme A + N3'-Acetyltobramycin

Names: gentamicin 3-N-acetyltransferase
EC numbers: 2.3.1.60 (gentamicin 3-N-acetyltransferase)
Source identifiers: SABIO-RK 11472
MetaNetX MNXR130528
